Regulon: fapR regulon
Organism: Bacillus subtilis subsp. subtilis str. 168
Source: Abasy Atlas
Regulator gene: BSU15880, transcription factor controlling fatty acid and phospholipid metabolism (FapR-malonyl-Coa)

Repressed targets (11):
- plsX (BSU15890), phosphate acyltransferase: weak evidence
- fabHB (BSU10170), 3-oxoacyl-[acyl-carrier-protein] synthase 3 protein 2: weak evidence
- yhdN (BSU09530), general stress protein 69: weak evidence
- fabG (BSU15910), oxidoreductase: weak evidence
- fabHA (BSU11330), 3-oxoacyl-[acyl-carrier-protein] synthase 3 protein 1: weak evidence
- fabD (BSU15900), malonyl CoA-acyl carrier protein transacylase: weak evidence
- plsC (BSU09540), 1-acyl-sn-glycerol-3-phosphate acyltransferase: weak evidence
- fabF (BSU11340), 3-oxoacyl-[acyl-carrier-protein] synthase 2: weak evidence
- acpA (BSU15920), acyl carrier protein: weak evidence
- fapR (BSU15880), transcription factor controlling fatty acid and phospholipid metabolism (FapR-malonyl-Coa): weak evidence
- fabI (BSU11720), enoyl-ACP reductase: weak evidence
